N-acetylneuraminate degradation in Phocaeicola vulgatus (strain ATCC 8482 / DSM 1447 / JCM 5826 / CCUG 4940 / NBRC 14291 / NCTC 11154) (Bacteroides vulgatus)

Class: Amino-sugar metabolism

Sub-pathway: D-fructose 6-phosphate from N-acetylneuraminate
Step 5 of 5: Glucosamine-6-phosphate deaminase, gene nagB (BVU_4120), UniProt A6L7Q8, EC 3.5.99.6
  alpha-D-glucosamine 6-phosphate + H2O = beta-D-fructose 6-phosphate + NH4(+) [RHEA:12172]
  Regulation: Allosterically activated by N-acetylglucosamine 6-phosphate (GlcNAc6P).
  Evidence for the pathway: by sequence model
